Dram2 mouse PMID:37691820
Organism: Mus musculus
Type: Gene Ontology causal activity model
Gene products: Dram2

Activities:
1. activity of Dram2 [PMID 37691820]
   occurs in: choroidal cell of the eye [PMID 37691820]
   is causally upstream of or within cell population proliferation [PMID 37691820]

2. activity of Dram2 [PMID 37691820]
   occurs in: optic choroid [PMID 37691820]
   is causally upstream of or within phloem or xylem histogenesis [PMID 37691820]

3. activity of Dram2 [PMID 37691820]
   is causally upstream of or within photoreceptor cell maintenance [PMID 37691820]

4. activity of Dram2 [PMID 37691820]
   is causally upstream of or within retina development in camera-type eye [PMID 37691820]